Thalidomide (part 2 of 2)
Homo sapiens, Comparative Toxicogenomics Database, MeSH D013792

- [Arsenic Trioxide co-treated with Thalidomide] results in increased apoptotic process, in Macrophages, Cell Line, Tumor (PMID 29699374)
- Thalidomide inhibits the reaction [FGF2 protein results in decreased apoptotic process], in Human Umbilical Vein Endothelial Cells (PMID 14558594)
- Thalidomide inhibits the reaction [VEGFA protein results in decreased apoptotic process], in Human Umbilical Vein Endothelial Cells (PMID 14558594)
- Thalidomide promotes the reaction [Prednisolone results in increased apoptotic process], in Tumor Cells, Cultured (PMID 16840205)
- Thalidomide results in decreased apoptotic process, in Bone Marrow Cells (PMID 15863203)
- Thalidomide results in increased apoptotic process, in Monocytes (PMID 15067094)
- Thalidomide results in increased apoptotic process, in HL-60 Cells (PMID 17080015)
- Thalidomide results in increased apoptotic process, in T-Lymphocytes, Tumor Cells, Cultured (PMID 14682394)
- Thalidomide results in increased apoptotic process, in Human Umbilical Vein Endothelial Cells (PMID 14558594)
- Thalidomide results in increased apoptotic process, in U937 Cells (PMID 29699374)
- Thalidomide results in increased apoptotic process, in Macrophages, Cell Line, Tumor (PMID 29699374)
- [Thalidomide results in increased susceptibility to Prednisolone] which results in increased apoptotic process, in Lymphocytes, Tumor Cells, Cultured (PMID 17031469)
- VTN protein inhibits the reaction [Thalidomide results in increased apoptotic process], in Human Umbilical Vein Endothelial Cells (PMID 14558594)
- Thalidomide affects ATP metabolic process, in Induced Pluripotent Stem Cells (PMID 32949729)
- [Thalidomide affects ATP metabolic process] which results in decreased abundance of Adenosine Triphosphate, in Induced Pluripotent Stem Cells (PMID 32949729)
- Thalidomide promotes the reaction [Temozolomide results in increased autophagy], in Neuroglia, Cell Line, Tumor (PMID 19567134)
- Thalidomide analog results in increased calcium-mediated signaling, in K562 Cells (PMID 20525221)
- [Temozolomide co-treated with Thalidomide] results in decreased cell cycle, in Neuroglia, Cell Line, Tumor (PMID 19567134)
- Thalidomide affects the reaction [Prednisolone results in decreased cell cycle], in Tumor Cells, Cultured (PMID 16840205)
- Thalidomide affects the reaction [Prednisolone results in decreased cell cycle], in Lymphocytes, Tumor Cells, Cultured (PMID 17031469)
- Thalidomide analog results in increased cell death, in Hep G2 Cells (PMID 20525221)
- Thalidomide analog results in increased cell death, in K562 Cells (PMID 20525221)
- Thalidomide analog results in increased cell death, in HL-60 Cells (PMID 20525221)
- Thalidomide analog results in increased cell death, in Mammary Glands, Human, Cell Line, Tumor (PMID 20525221)
- Thalidomide analog results in increased cell death, in Neuroglia, Cell Line, Tumor (PMID 20525221)
- Thalidomide analog results in increased cell death, in Myeloid Cells, Cell Line, Tumor (PMID 20525221)
- Thalidomide analog results in increased cell death, in Melanocytes, Cell Line, Tumor (PMID 20525221)
- Thalidomide promotes the reaction [Cytarabine results in increased cell death], in Tumor Cells, Cultured (PMID 16840205)
- [Thalidomide results in increased susceptibility to Cytarabine] which results in increased cell death, in Lymphocytes, Tumor Cells, Cultured (PMID 17031469)
- Thalidomide affects cell differentiation, in Embryo, Mammalian, Stem Cells (PMID 31711903)
- [Thalidomide co-treated with CSF2 protein] results in increased cell differentiation, in HL-60 Cells (PMID 17080015)
- Thalidomide results in decreased cell growth, in Human Umbilical Vein Endothelial Cells, Cell Line (PMID 30834740)
- [Thalidomide results in decreased cell growth] which results in decreased expression of FGFR2 mRNA, in Human Umbilical Vein Endothelial Cells, Cell Line (PMID 30834740)
- [Thalidomide results in decreased cell growth] which results in decreased expression of FGFR2 protein, in Human Umbilical Vein Endothelial Cells, Cell Line (PMID 30834740)
- [Thalidomide results in decreased cell growth] which results in decreased expression of FGFR3 mRNA, in Human Umbilical Vein Endothelial Cells, Cell Line (PMID 30834740)
- [Thalidomide results in decreased cell growth] which results in increased expression of FGFR1 mRNA, in Human Umbilical Vein Endothelial Cells, Cell Line (PMID 30834740)
- [Arsenic Trioxide co-treated with Thalidomide] results in decreased cell population proliferation, in U937 Cells (PMID 29699374)
- [Arsenic Trioxide co-treated with Thalidomide] results in decreased cell population proliferation, in Macrophages, Cell Line, Tumor (PMID 29699374)
- [Temozolomide co-treated with Thalidomide] results in decreased cell population proliferation, in Neuroglia, Cell Line, Tumor (PMID 19567134)
- Thalidomide analog results in decreased cell population proliferation, in Human Umbilical Vein Endothelial Cells (PMID 10533722)
- [Thalidomide co-treated with Cisplatin] results in decreased cell population proliferation, in Epithelial Cells, Cell Line, Tumor (PMID 17557286)
- [Thalidomide co-treated with Cisplatin] results in decreased cell population proliferation, in Human Umbilical Vein Endothelial Cells (PMID 17557286)
- [Thalidomide co-treated with Prednisolone] inhibits the reaction [FGF2 protein results in increased cell population proliferation], in Retinal Pigment Epithelium, Cells, Cultured (PMID 11399936)
- Thalidomide inhibits the reaction [FGF2 protein results in increased cell population proliferation], in Human Umbilical Vein Endothelial Cells (PMID 14558594)
- Thalidomide inhibits the reaction [VEGFA protein results in increased cell population proliferation], in Human Umbilical Vein Endothelial Cells (PMID 14558594)
- Thalidomide results in decreased cell population proliferation, in HL-60 Cells (PMID 17080015)
- Thalidomide results in decreased cell population proliferation, in Esophagus, Epithelium, Cell Line, Tumor (PMID 21539454)
- Thalidomide results in decreased cell population proliferation, in Human Umbilical Vein Endothelial Cells (PMID 10533722, 14558594)
- Thalidomide results in decreased cell population proliferation, in U937 Cells (PMID 29699374)
- Thalidomide results in decreased cell population proliferation, in Macrophages, Cell Line, Tumor (PMID 29699374)
- VTN protein promotes the reaction [Thalidomide inhibits the reaction [FGF2 protein results in increased cell population proliferation]], in Human Umbilical Vein Endothelial Cells (PMID 14558594)
- VTN protein promotes the reaction [Thalidomide inhibits the reaction [VEGFA protein results in increased cell population proliferation]], in Human Umbilical Vein Endothelial Cells (PMID 14558594)
- FGD5-AS1 inhibits the reaction [Thalidomide results in decreased cellular metabolic process], in A549 Cells (PMID 34520751)
- FGD5-AS1 inhibits the reaction [Thalidomide results in decreased cellular metabolic process], in Lung, Cell Line, Tumor (PMID 34520751)
- Thalidomide results in decreased cellular metabolic process, in A549 Cells (PMID 34520751)
- Thalidomide results in decreased cellular metabolic process, in Lung, Cell Line, Tumor (PMID 34520751)
- [[ERBB2 protein co-treated with PIK3CA protein mutant form] results in increased susceptibility to Thalidomide metabolite] which results in increased cellular response to DNA damage stimulus, in Breast, Cell Line (PMID 28745489)
- Thalidomide metabolite results in increased cellular response to DNA damage stimulus, in HEK293 Cells (PMID 28745489)
- Thalidomide metabolite results in increased cellular response to DNA damage stimulus, in Hep G2 Cells (PMID 28745489)
- Thalidomide metabolite results in increased cellular response to DNA damage stimulus, in Human Umbilical Vein Endothelial Cells (PMID 28745489)
- Thalidomide promotes the reaction [[ETV2 protein co-treated with GATA2 protein] results in increased endothelial to hematopoietic transition], in Pluripotent Stem Cells (PMID 31404653)
- [Thalidomide promotes the reaction [[ETV2 protein co-treated with GATA2 protein] results in increased endothelial to hematopoietic transition]] which results in decreased expression of CLDN5 mRNA, in Pluripotent Stem Cells (PMID 31404653)
- [Thalidomide promotes the reaction [[ETV2 protein co-treated with GATA2 protein] results in increased endothelial to hematopoietic transition]] which results in decreased expression of ICAM1 mRNA, in Pluripotent Stem Cells (PMID 31404653)
- [Thalidomide promotes the reaction [[ETV2 protein co-treated with GATA2 protein] results in increased endothelial to hematopoietic transition]] which results in decreased expression of RUNX2 mRNA, in Pluripotent Stem Cells (PMID 31404653)
- [Thalidomide promotes the reaction [[ETV2 protein co-treated with GATA2 protein] results in increased endothelial to hematopoietic transition]] which results in decreased expression of TEK mRNA, in Pluripotent Stem Cells (PMID 31404653)
- [Thalidomide promotes the reaction [[ETV2 protein co-treated with GATA2 protein] results in increased endothelial to hematopoietic transition]] which results in increased expression of GATA1 mRNA, in Pluripotent Stem Cells (PMID 31404653)
- [Thalidomide promotes the reaction [[ETV2 protein co-treated with GATA2 protein] results in increased endothelial to hematopoietic transition]] which results in increased expression of GYPA mRNA, in Pluripotent Stem Cells (PMID 31404653)
- [Thalidomide promotes the reaction [[ETV2 protein co-treated with GATA2 protein] results in increased endothelial to hematopoietic transition]] which results in increased expression of HBE1 mRNA, in Pluripotent Stem Cells (PMID 31404653)
- [Thalidomide promotes the reaction [[ETV2 protein co-treated with GATA2 protein] results in increased endothelial to hematopoietic transition]] which results in increased expression of HBE2 mRNA, in Pluripotent Stem Cells (PMID 31404653)
- [Thalidomide promotes the reaction [[ETV2 protein co-treated with GATA2 protein] results in increased endothelial to hematopoietic transition]] which results in increased expression of KLF1 mRNA, in Pluripotent Stem Cells (PMID 31404653)
- [Thalidomide promotes the reaction [[ETV2 protein co-treated with GATA2 protein] results in increased endothelial to hematopoietic transition]] which results in increased expression of NFE2 mRNA, in Pluripotent Stem Cells (PMID 31404653)
- Thalidomide inhibits the reaction [Lipopolysaccharides results in increased leukocyte degranulation], in Granulocytes (PMID 11302825)
- Thalidomide inhibits the reaction [lipoteichoic acid results in increased leukocyte degranulation], in Granulocytes (PMID 11302825)
- Thalidomide results in increased lymphocyte activation, in T-Lymphocytes (PMID 20307255)
- Thalidomide results in increased lymphocyte activation, in Killer Cells, Natural (PMID 20307255)
- Thalidomide results in decreased mitotic cell cycle, in Limb Buds (PMID 2487049)
- Thalidomide results in increased negative regulation of ATP biosynthetic process, in Induced Pluripotent Stem Cells, Cell Line (PMID 33147516)
- Thalidomide results in increased neuron differentiation, in Embryonic Stem Cells, Spheroids, Cellular (PMID 32756504)
- Thalidomide inhibits the reaction [Lipopolysaccharides results in increased neutrophil activation], in Neutrophils (PMID 11302825)
- Thalidomide inhibits the reaction [lipoteichoic acid results in increased neutrophil activation], in Neutrophils (PMID 11302825)
- Thalidomide analog results in increased positive regulation of cell death, in HL-60 Cells (PMID 26134001)
- Thalidomide analog results in increased positive regulation of cell death, in Neuroglia, Cell Line, Tumor (PMID 26134001)
- Thalidomide analog results in increased positive regulation of cell death, in Leukocytes, Mononuclear, Cells, Cultured (PMID 26134001)
- Thalidomide results in increased positive regulation of cell death, in HL-60 Cells (PMID 26134001)
- Thalidomide results in increased positive regulation of cell death, in Leukocytes, Mononuclear, Cells, Cultured (PMID 26134001)
- Thalidomide analog results in decreased positive regulation of cell migration, in Skin, Cell Line, Tumor (PMID 26134001)
- Thalidomide analog results in decreased positive regulation of cell migration, in Human Umbilical Vein Endothelial Cells, Cells, Cultured (PMID 26134001)
- Thalidomide results in decreased positive regulation of protein import into nucleus, in Pluripotent Stem Cells, Cells, Cultured (PMID 24154490)
- Thalidomide metabolite results in increased reactive oxygen species biosynthetic process, in HEK293 Cells (PMID 28745489)
- Thalidomide metabolite results in increased reactive oxygen species biosynthetic process, in Hep G2 Cells (PMID 28745489)
- Thalidomide metabolite results in increased reactive oxygen species biosynthetic process, in Human Umbilical Vein Endothelial Cells (PMID 28745489)
- Thalidomide results in decreased regulation of heart rate, in Heart (PMID 15081457)
- 1,2-bis(2-aminophenoxy)ethane N,N,N',N'-tetraacetic acid acetoxymethyl ester inhibits the reaction [Thalidomide analog results in increased response to oxidative stress], in Neuroglia, Cell Line, Tumor (PMID 20525221)
- 1,2-Dihydroxybenzene-3,5-Disulfonic Acid Disodium Salt inhibits the reaction [Thalidomide analog results in increased response to oxidative stress], in Neuroglia, Cell Line, Tumor (PMID 20525221)
- Acetylcysteine inhibits the reaction [Thalidomide analog results in increased response to oxidative stress], in Neuroglia, Cell Line, Tumor (PMID 20525221)
- Ascorbic Acid promotes the reaction [Thalidomide analog results in increased response to oxidative stress], in Neuroglia, Cell Line, Tumor (PMID 20525221)
- Docosahexaenoic Acids promotes the reaction [Thalidomide analog results in increased response to oxidative stress], in Neuroglia, Cell Line, Tumor (PMID 20525221)
- Eicosapentaenoic Acid promotes the reaction [Thalidomide analog results in increased response to oxidative stress], in Neuroglia, Cell Line, Tumor (PMID 20525221)
- Thalidomide analog results in increased response to oxidative stress, in Neuroglia, Cell Line, Tumor (PMID 20525221)
- Thalidomide results in increased xenobiotic metabolic process, in Placenta, Cell Line, Tumor (PMID 28496040)
- [Thalidomide results in increased xenobiotic metabolic process] which results in increased chemical synthesis of 1-hydroxymethylmidazolam, in Placenta, Cell Line, Tumor (PMID 28496040)
- [Thalidomide results in increased xenobiotic metabolic process] which results in increased chemical synthesis of 5-hydroxythalidomide, in Placenta, Cell Line, Tumor (PMID 28496040)
- [Thalidomide results in increased xenobiotic metabolic process] which results in increased oxidation of Midazolam, in Placenta, Cell Line, Tumor (PMID 28496040)
- [Thalidomide results in increased xenobiotic metabolic process] which results in increased oxidation of Thalidomide, in Placenta, Cell Line, Tumor (PMID 28496040)
